Pathway figure: Genetic Susceptibility to Periodontal Disease in Down Syndrome: A Case-Control Study
Paper: Genetic Susceptibility to Periodontal Disease in Down Syndrome: A Case-Control Study. María Fernández, et al. Int J Mol Sci. 2021 Jun;22(12):6274. PMC8230717, F3
Automatic matches of the figure's words to Homo sapiens gene names (unchecked): BOK, EPO, BAD, CA1

Caption: PI3K-Akt signaling pathway.
